Signaling pathways frequently deregulated in MDS
Deregulation of innate immune and inflammatory signaling in myelodysplastic syndromes. I Gañán-Gómez, et al. Leukemia. ;29(7):1458-1469. PMC4857136, F1

Signaling pathways frequently deregulated in MDS. The transmembrane receptors Fas (CD95), TNFR1, TNFR2, Toll-like receptors (TLRs) and IFN-γ receptor (IFNGR) and their associated signal transducers are frequently overexpressed and/or constitutively activated in MDS. Fas/CD95 is specifically engaged by Fas-L/CD95L, which induces caspase-dependent cell death by activating the initiator caspase-8 via its FAS-associated death domain (FADD). TNFR1 and TNFR2 activate the adapter protein TNFR-associated death domain (TRADD), which in turn activates TNFR-associated factors (TRAFs) to ultimately induce the phosphorylation of the mitogen-activated protein kinases (MAPKs) JUN N-terminal kinase (JNK) and/or p38 MAPK, the latter via the receptor-interacting protein (RIP). JNK induces the transcriptional activity of AP-1 and p38 MAPK, in turn, activates other transcription factors (TF) that carry out various functions. TNFR1/2 can also activate the transcription factor NF-κB via IκB kinase (IKK). In addition, TNFR1 can directly induce apoptosis through the death receptor pathway by activating FADD via TRADD, initiating caspase cleavage. TNFR2 lacks a death domain, so its functions are predominately pro-survival. After recognition of pathogen- or damage-associated molecular patterns (PAMPs and DAMPs, respectively), TLRs signal through several specific adapter molecules that ultimately lead to the activation of AP-1, p38 MAPK and NF-κB. Lastly, IFN-γ initiates a transcriptional response mediated by the activation of the Janus kinase (JAK)/signal transducer and activator of transcription (STAT) pathway. The transcriptional programs activated by these receptors generally lead to the expression of genes involved in the innate immune response, survival and differentiation but may also lead to the transcription of pro-apoptotic genes.

Automatic matches of the figure's words to Homo sapiens gene names (unchecked): STAT1, STAT2, TF, FADD, TRADD, TRAF1, TRAF2
